oleandrin
Homo sapiens, Comparative Toxicogenomics Database, MeSH C021065

Oleandrin results in increased activity of protein:
- CASP3, CASP8, NFAT (PMID 24172227)

Oleandrin results in increased expression of mRNA:
- CXCR1, CXCR2, CXCR4 (PMID 24172227)

Oleandrin results in increased expression of protein:
- CXCR1, CXCR2 (PMID 24172227)

Interactions in context:
- 1,2-bis(2-aminophenoxy)ethane N,N,N',N'-tetraacetic acid acetoxymethyl ester inhibits the reaction [oleandrin results in increased activity of NFAT protein] (PMID 24172227)
- Cyclosporine inhibits the reaction [oleandrin results in increased activity of NFAT protein] (PMID 24172227)

Effects on cell and tissue processes:
- [oleandrin results in increased abundance of Calcium] which results in increased apoptotic process, in Prostate, Cell Line, Tumor (PMID 10919654)
- oleandrin results in increased apoptotic process, in Prostate, Cell Line, Tumor (PMID 10919654)
- oleandrin results in increased cell death, in U937 Cells (PMID 24172227)
- oleandrin results in decreased cell population proliferation, in U937 Cells (PMID 24172227)
